Pathway figure: Renshen Baidu Powder Attenuated Intestinal Inflammation and Apoptosis in Ulcerative Colitis Rats through the Inhibition of PI3K/AKT/NFKB Signaling Pathway
Paper: Renshen Baidu Powder Attenuated Intestinal Inflammation and Apoptosis in Ulcerative Colitis Rats through the Inhibition of PI3K/AKT/NF-κB Signaling Pathway. Peixu Zhang, et al. Evid Based Complement Alternat Med. 2022;2022:5234025. PMC9356782, F6
Automatic matches of the figure's words to Homo sapiens gene names (unchecked): CD19, CA1, PTEN, CD37, TSC2, BAD, RBL2

Caption: PI3K-AKT signaling pathway mapper. The arrows (⟶) represent the promoting effect and the T-arrows (⊣) represent the inhibiting effect. The enriched genes were marked as red while common genes of pathways were non-colored.
